Operon: mgrB
Organism: Escherichia coli K-12 MG1655
Source: RegulonDB 14.5
Location: 1908623-1908766, reverse strand
Promoter sequences: the transcription start is the capital letter

Genes in order:
1. mgrB (b1826): PhoQ kinase inhibitor

Transcription units:
- mgrB, from promoter mgrBp, start -26 from mgrB, sequence aaaagcacgaatatcgacatagttaggcgctgtttaactaacgcatgctagtttaatgacAtaaggtaggtgaaacggaga; activated by PhoP-phosphorylated. Weak evidence.
